Pathway: tricarboxylic acid cycle
Organism: Desulforapulum autotrophicum (strain ATCC 43914 / DSM 3382 / VKM B-1955 / HRM2) (Desulfobacterium autotrophicum)

Class: Carbohydrate metabolism

Sub-pathway: succinate from succinyl-CoA (ligase route)
Step 1 of 1: Succinate--CoA ligase [ADP-forming] subunit beta, gene sucC (HRM2_32450), UniProt C0QLM0, EC 6.2.1.5
  succinyl-CoA + ADP + phosphate => succinate + ATP + CoA [RHEA:17661]
  succinyl-CoA + GDP + phosphate => GTP + succinate + CoA [RHEA:22120]
  Cofactors: Mg(2+)
  Evidence for the pathway: by sequence model
